Curated chemical-gene interactions, Comparative Toxicogenomics Database
Organism: Danio rerio

Effects on cell and tissue processes:
- [perfluorooctane sulfonic acid affects cell redox homeostasis] which results in increased abundance of the compound, in Embryo, Nonmammalian (PMID 29524743)
- the compound promotes the reaction [Arsenic results in decreased cellular metabolic process], in Hepatocytes, Cells, Cultured (PMID 32470611)
- [azo rubin S affects glutathione metabolic process] which results in increased abundance of the compound, in Embryo, Nonmammalian (PMID 35146542)
- brassinolide inhibits the reaction [[Ethanol affects glutathione metabolic process] which results in increased abundance of the compound], in Embryo, Nonmammalian (PMID 32668205)
- [Ethanol affects glutathione metabolic process] which results in increased abundance of the compound, in Embryo, Nonmammalian (PMID 32668205)
- the compound promotes the reaction [[Arsenic affects glutathione metabolic process] which results in increased abundance of Glutathione], in Hepatocytes, Cells, Cultured, Intracellular Space (PMID 32470611)
- [Propofol affects glutathione metabolic process] which results in increased abundance of the compound, in Embryo, Nonmammalian (PMID 39647675)
- [Cadmium affects metabolic process] which results in decreased abundance of the compound, in Intestines (PMID 39288879)
- [[Cadmium co-treated with [Polyvinyl Chloride results in increased abundance of Microplastics]] affects metabolic process] which results in decreased abundance of the compound, in Intestines (PMID 39288879)
- [[Polypropylenes results in increased abundance of Microplastics] which affects metabolic process] which results in decreased abundance of the compound, in Intestines (PMID 39288879)
- [[Polyvinyl Chloride results in increased abundance of Microplastics] which affects metabolic process] which results in decreased abundance of the compound, in Intestines (PMID 39288879)

Compound: Glutathione Disulfide (MeSH D019803)
